UBE2C (ubiquitin-conjugating enzyme E2C)
Signalling relations curated in SPIKE. Organism: Homo sapiens.

- Member of: Phosphorylated APC/C (complex)
- Upstream: MYC activates (+) UBE2C by transcription regulation. MYC putative target genes [Zeller 2006, PMID 17093053]
- Downstream: UBE2C activates (+) the regulation of Cyclin B [cytosol] by APC/C-CDC20 by ubiquitination, acting on Cyclin B [cytosol] [Townsley 1997, PMID 9122200]
- Downstream: UBE2C activates (+) the regulation of CycA by APC/C-CDC20 by ubiquitination, acting on CycA [Townsley 1997, PMID 9122200]
- Interacts with: EBNA1BP2 (Y2H) [PMID 19549727]; ENO2 (IP) [PMID 16169070]; ANAPC2 (IP) [PMID 16189514]; PCGF3 (Y2H) [PMID 19549727]; RANBP9 (Y2H) [PMID 19549727]